1,4-dihydropyridine
Rattus norvegicus, Comparative Toxicogenomics Database, MeSH C038806

Interactions in context:
- 1,4-dihydropyridine analog inhibits the reaction [Dexamethasone results in increased activity of TAT protein] (PMID 15698539)
